Relations of Homo sapiens CHML in Comparative Toxicogenomics Database, through Pathway Commons
Gene-to-gene relations here were derived automatically, often by joining two papers through a shared chemical. They need not mean that one gene acts on the other.

CHML has its expression controlled by TGFB1 [PMID 30165855].
CHML is affected by (-)-demecolcine [PMID 23649840]; 17beta-estradiol [PMID 30165855, 31614463]; Arsenic [PMID 18414638]; Arsenic Trioxide [PMID 20458559]; CGP 52608 [PMID 28238834]; Resveratrol [PMID 23557933]; Vincristine [PMID 23649840]; acrylamide [PMID 32763439]; aflatoxin B1 [PMID 19770486, 27153756]; all-trans-retinoic acid [PMID 21934132, 23724009, 33167477]; aristolochic acid A [PMID 33212167]; avobenzone [PMID 31016361]; benzo[a]pyrene [PMID 27901495]; benzo[a]pyrene diol epoxide I [PMID 19150397]; bisphenol A [PMID 29275510, 31601247, 33376534, 34947998]; cobalt dichloride [PMID 19320972]; copper(II) sulfate [PMID 19549813]; cyclosporin A [PMID 20106945, 25562108, 27989131]; disodium selenite [PMID 18175754]; ethyl methanesulfonate [PMID 23649840]; formaldehyde [PMID 23649840]; fulvestrant [PMID 31601247]; methyl methanesulfonate [PMID 23649840]; quercetin [PMID 21632981]; silicon dioxide [PMID 25895662].
CHML is affected by torcetrapib [PMID 23228038]; urethane [PMID 28818685]; valproic acid [PMID 25979313, 28001369, 29154799]; vorinostat [PMID 27188386].
CHML is in a complex with RORA.